Organism: Homo sapiens

Complexes listed under this subunit:
[this subunit] x4 [PDB, hu.MAP2; PDB:3o4r]

Subunit: DHRS4